Organism: Oryza sativa

Steps in order:

1. glutamate dehydrogenase (NADP+)
Alpha-ketoglutarate is converted to L-glutamate by enzymatic activity of an unknown gene product.
NH3 + NADPH + H+ + 2OG → L-Glu + H2O + NADP+
Takes place in: cytosol
Where:
  2OG = 2-oxoglutarate(2-)
  L-Glu = L-glutamate(1-)
Next: step 2

2. glutamate 5-kinase
L-glutamate is converted to L-glutamate-5-phosphate by enzymatic activity of glutamate 5-kinase.
L-Glu + ATP → L-glutamate-5-phosphate + ADP
Takes place in: cytosol
Catalyst: Glutamate 5-kinase/Glutamate-5-semialdehyde dehydrogenase (LOC_OS05G38150) (P5CS1), glutamate 5-kinase activity (EC 2.7.2.11)
Where:
  L-glutamate-5-phosphate = L-gamma-glutamyl phosphate
Follows, from another pathway: Glutaminase
Next: step 3

3. glutamate-5-semialdehyde dehydrogenase
L-glutamate-5-phosphate is converted to L-glutamate gamma-semialdehyde by enzymatic activity of glutamate-5-semialdehyde dehydrogenase.
L-glutamate-5-phosphate + NADPH + H+ → L-Glu5S + Pi + NADP+
Takes place in: cytosol
Catalyst: Glutamate 5-kinase/Glutamate-5-semialdehyde dehydrogenase (LOC_OS05G38150) (P5CS1), glutamate-5-semialdehyde dehydrogenase (NADP+) activity (EC 1.2.1.41)
Where:
  L-Glu5S = L-glutamic 5-semialdehyde zwitterion
Next: step 4
Leads on, in another pathway, to: ornithine aminotransferase; ornithine aminotransferase (L-glutamate-5-semialdehyde to L-ornithine); pyrroline 5-carboxylate + H2O + H+> L-glutamate gamma-semialdehyde

4. L-glutamate gamma-semialdehyde->H2O+pyrroline 5-carboxylate
spontaneous reaction
L-Glu5S → H2O + 1PYR-5COOH
Takes place in: cytosol
Where:
  1PYR-5COOH = (S)-1-pyrroline-5-carboxylate
Follows, from another pathway: Proline dehydrogenase; ornithine aminotransferase
Next: step 5
Leads on, in another pathway, to: 1-pyrroline-5-carboxylate dehydrogenase; ornithine aminotransferase; ornithine aminotransferase (L-glutamate-5-semialdehyde to L-ornithine)

5. pyrroline-5-carboxylate reductase
Pyrroline 5-carboxylate is converted to L-proline by enzymatic activity of pyrroline-5-carboxylate reductase.
1PYR-5COOH + NAD(P)H + H+ → L-Pro + NAD(P)+
Takes place in: cytosol
Catalyst: pyrroline-5-carboxylate reductase (LOC_OS01G71990.1) (Os01g0948400), pyrroline-5-carboxylate reductase activity (EC 1.5.1.2)
Where:
  NAD(P)H = any of NADH, NADPH
  L-Pro = L-proline zwitterion
  NAD(P)+ = any of NAD+, NADP+

Participating genes (2): Os01g0948400, P5CS1

Name of the pathway: Proline biosynthesis I
Plant Reactome R-OSA-1119631; GO: L-proline biosynthetic process (GO:0055129)

Part of: Amino acid biosynthesis

proline biosynthesis I
Developed by Gramene.org